Regulator: protriptyline
Type: chemical
Organism: Homo sapiens
Identifier: CHEBI:8597

Targets:
protriptyline (chemical) down-regulates the activity of SLC6A2 by chemical inhibition. PMID 9537821
protriptyline (chemical) down-regulates the activity of SLC6A4 by chemical inhibition. PMID 9537821